EC 4.1.1.106: fatty acid photodecarboxylase

Reaction catalysed:
- a long-chain fatty acid + hnu + H(+) = a long-chain alkane + CO2
Comments:
- This algal enzyme, characterized from the green algae Chlorella variabilis and Chlamydomonas reinhardtii, is dependent on blue light, which photooxidizes its FAD cofactor.
- The enzyme acts on fatty acids in the range of C12 to C22, with a higher efficiency for C16 to C17 chains, and forms an alkane product that is one carbon shorter than the substrate.
- The enzyme can also act on unsaturated fatty acids, forming the respective alkenes, but does not generate a new double bond.
Class: Lyases (EC 4.-.-.-) > Carbon-carbon lyases (EC 4.1.-.-) > Carboxy-lyases (EC 4.1.1.-)
Rhea reactions: a long-chain fatty acid + hnu + H(+) = a long-chain alkane + CO2 (RHEA:18969); hnu + hexadecanoate + H(+) = pentadecane + CO2 (RHEA:56060)
Cofactors recorded on its proteins: FAD (2)

Swiss-Prot proteins (2 in 2 organisms):
- Chlamydomonas reinhardtii (Chlamydomonas smithii): FAP (A8JHB7)
- Chlorella variabilis (Green alga): FAP (A0A248QE08)
